MNXR162093: Phospholipase D (22:6(4Z,7Z,10Z,13Z,16Z,19Z)/20:4(5Z,8Z,11Z,14Z)) (phosphatidylcholine)

Reaction: 1-4,7,10,13,16,19-docosahexaenoyl-2-5,8,11,14-eicosatetraenoyl-sn-glycerol-3-phosphate (MNXM1093591) + choline (MNXM90) = Phosphatidylcholine(22:6(4Z,7Z,10Z,13Z,16Z,19Z)/20:4(5Z,8Z,11Z,14Z)) (MNXM1093820) + H2O (WATER)
Not balanced or not checked.
Compounds:
- 1-4,7,10,13,16,19-docosahexaenoyl-2-5,8,11,14-eicosatetraenoyl-sn-glycerol-3-phosphate (MNXM1093591; biggM:pa226n3204n6)
- choline (MNXM90; chebi:15354), C5H14NO, charge 1, SMILES C[N+](C)(C)CCO
- Phosphatidylcholine(22:6(4Z,7Z,10Z,13Z,16Z,19Z)/20:4(5Z,8Z,11Z,14Z)) (MNXM1093820; biggM:pc226n3204n6)
- H2O (WATER; mnx:WATER), H2O, charge 0, SMILES [H]O[H]

The same reaction in each source database:
- BiGG PLDPC_DHA_ARA_c (Phospholipase D (22:6(4Z,7Z,10Z,13Z,16Z,19Z)/20:4(5Z,8Z,11Z,14Z)) (phosphatidylcholine)): Choline C5H14NO + H+ + 1-4,7,10,13,16,19-docosahexaenoyl-2-5,8,11,14-eicosatetraenoyl-sn-glycerol-3-phosphate = H2O H2O + Phosphatidylcholine(22:6(4Z,7Z,10Z,13Z,16Z,19Z)/20:4(5Z,8Z,11Z,14Z))
